alpha-D-hexose 1-phosphate(2-) (Homo sapiens): relations recorded in HumanCyc
Pathway Commons derived these pairs by rule from the database's reactions. Any PMIDs belong to those reactions, and may not test the pair.

alpha-D-hexose 1-phosphate(2-) is produced from ADP-sugar; UDP-sugar.